a cis-delta19-C38:1-[acp] (cpd28456) in ModelSEED biochemistry

formula C52H98N3O9PR2S, charge 0; SMILES *[NH2+][C@@H](COP(=O)([O-])OCC(C)(C)[C@@H](O)C(=O)NCCC(=O)NCCSC(=O)CCCCCCCCCCCCCCCCC/C=C\CCCCCCCCCCCCCCCCCC)C(*)=O

Synonyms: cis-delta19-C38-ACPs

MetaCyc cis-delta19-C38-ACPs

Formed in:
- NADH + H+ + a trans-delta2-cis-delta19-C38:2-[acp] <=> NAD + a cis-delta19-C38:1-[acp] (rxn26541, EC 1.3.1.10)
Consumed in:
- Malonyl-acyl-carrierprotein- + a cis-delta19-C38:1-[acp] <=> CO2 + Holo-ACP-Synthases + a cis-delta21-3-oxo-C40:1-[acp] (rxn26556, EC 2.3.1.41)
- Malonyl-acyl-carrierprotein- + a cis-delta19-C38:1-[acp] <=> CO2 + ACP + a cis-delta21-3-oxo-C40:1-[acp] (rxn44548)